Reaction: UDPglucose + Ergosterol <-> UDP + Ergosterol 3beta-D-glucoside (SABIO-RK)
MetaNetX Reaction: MNXR152141

Arabidopsis thaliana: sterol 3beta-glucosyltransferase (EC 2.4.1.173).
  Ergosterol + UDPglucose => UDP + Ergosterol 3beta-D-glucoside; rate law Michaelis-Menten; recombinant; pH 8, 37 °C; Km(Ergosterol) 3.5e-05 M, Vmax 2e-11 mol s^-1 g^-1
Withania somnifera: sterol 3beta-glucosyltransferase (EC 2.4.1.173).
  Ergosterol + UDPglucose => Ergosterol 3beta-D-glucoside + UDP; rate law Michaelis-Menten; recombinant; pH 8, 37 °C; Vmax 3.333e-12 mol s^-1 g^-1, Km(Ergosterol) 4e-06 M
Also curated for: Arabidopsis thaliana EC 2.4.1.173 sterol 3beta-glucosyltransferase (PMID 17324374); Withania somnifera EC 2.4.1.173 sterol 3beta-glucosyltransferase (PMID 17324374).